UMP biosynthesis via de novo pathway in Thermoplasma acidophilum (strain ATCC 25905 / DSM 1728 / JCM 9062 / NBRC 15155 / AMRC-C165)

Class: Pyrimidine metabolism

Sub-pathway: (S)-dihydroorotate from bicarbonate
Step 1 of 3: Carbamoyl phosphate synthase small chain, gene carA (Ta0792), UniProt Q9HK16, EC 6.3.5.5
  hydrogencarbonate + L-glutamine + 2 ATP + H2O = carbamoyl phosphate + L-glutamate + 2 ADP + phosphate + 2 H(+) [RHEA:18633]
  L-glutamine + H2O = L-glutamate + NH4(+) [RHEA:15889]
  Function: Small subunit of the glutamine-dependent carbamoyl phosphate synthetase (CPSase). CPSase catalyzes the formation of carbamoyl phosphate from the ammonia moiety of glutamine, carbonate, and phosphate donated by ATP, constituting the first step of 2 biosynthetic pathways, one leading to arginine and/or urea and the other to pyrimidine nucleotides. The small subunit (glutamine amidotransferase) binds and cleaves glutamine to supply the large subunit with the substrate ammonia.
  Evidence for the pathway: by sequence model
Step 1 of 3: Carbamoyl phosphate synthase large chain, gene carB (Ta0791), UniProt Q9HK17, EC 6.3.4.16, 6.3.5.5
  hydrogencarbonate + L-glutamine + 2 ATP + H2O = carbamoyl phosphate + L-glutamate + 2 ADP + phosphate + 2 H(+) [RHEA:18633]
  hydrogencarbonate + NH4(+) + 2 ATP = carbamoyl phosphate + 2 ADP + phosphate + 2 H(+) [RHEA:18029]
  Cofactors: Mg(2+), Mn(2+)
  Function: Large subunit of the glutamine-dependent carbamoyl phosphate synthetase (CPSase). CPSase catalyzes the formation of carbamoyl phosphate from the ammonia moiety of glutamine, carbonate, and phosphate donated by ATP, constituting the first step of 2 biosynthetic pathways, one leading to arginine and/or urea and the other to pyrimidine nucleotides. The large subunit (synthetase) binds the substrates ammonia (free or transferred from glutamine from the small subunit), hydrogencarbonate and ATP and carries out an ATP-coupled ligase reaction, activating hydrogencarbonate by forming carboxy phosphate which reacts with ammonia to form carbamoyl phosphate.
  Evidence for the pathway: by sequence model
Step 2 of 3: Aspartate carbamoyltransferase catalytic subunit, gene pyrB (Ta0575), UniProt Q9HKM2, EC 2.1.3.2
  carbamoyl phosphate + L-aspartate = N-carbamoyl-L-aspartate + phosphate + H(+) [RHEA:20013]
  Evidence for the pathway: by sequence model
Step 3 of 3: Dihydroorotase, gene pyrC (Ta1319), UniProt Q9HIM0, EC 3.5.2.3
  (S)-dihydroorotate + H2O = N-carbamoyl-L-aspartate + H(+) [RHEA:24296]
  Cofactors: Zn(2+)
  Function: Catalyzes the reversible cyclization of carbamoyl aspartate to dihydroorotate.
  Evidence for the pathway: by sequence model

Sub-pathway: orotate from (S)-dihydroorotate (NAD(+) route)
Step 1 of 1: Dihydroorotate dehydrogenase B (NAD(+)), catalytic subunit, gene pyrD (Ta0404), UniProt Q9HL35, EC 1.3.1.14
  (S)-dihydroorotate + NAD(+) = orotate + NADH + H(+) [RHEA:13513]
  Cofactors: FMN
  Location: Cytoplasm
  Function: Catalyzes the conversion of dihydroorotate to orotate with NAD(+) as electron acceptor.
Step 1 of 1: Probable dihydroorotate dehydrogenase B (NAD(+)), electron transfer subunit, gene pyrK (Ta0403), UniProt Q9HL36
  Cofactors: [2Fe-2S] cluster, FAD
  Function: Responsible for channeling the electrons from the oxidation of dihydroorotate from the FMN redox center in the PyrD type B subunit to the ultimate electron acceptor NAD(+).
  Evidence for the pathway: by sequence model

Sub-pathway: UMP from orotate
Step 1 of 2: Orotate phosphoribosyltransferase, gene pyrE (Ta0056), UniProt Q9HM15, EC 2.4.2.10
  orotidine 5'-phosphate + diphosphate = orotate + 5-phospho-alpha-D-ribose 1-diphosphate [RHEA:10380]
  Cofactors: Mg(2+)
  Evidence for the pathway: by sequence model
Step 2 of 2: Orotidine 5'-phosphate decarboxylase, gene pyrF (Ta0073), UniProt O74110, EC 4.1.1.23
  orotidine 5'-phosphate + H(+) = UMP + CO2 [RHEA:11596]
  Function: Catalyzes the decarboxylation of orotidine 5'-monophosphate (OMP) to uridine 5'-monophosphate (UMP).
  Evidence for the pathway: by sequence model
